Possible Homo sapiens genes, matched automatically to the figure's text: ALAD, UROS, BOC, UROD, CPO

Caption: Chemical heme biosynthesis pathway. Biosynthesis is initiated in mitochondria with the condensation of glycine and succinyl CoA to 5′-aminolevulinic acid (ALA) by 5′-aminolevulinic acid synthase (ALAS). ALA is subsequently exported into the cytosol to be processed to uroporphyrinogen III (UroIII), the final common intermediate between heme and siroheme synthesis. For heme biosynthesis, UroIII is decarboxylated by UroIII decarboxylase (UROD) to coproporphyrinogen III, which in turn is redirected to mitochondria. Heme biosynthesis is finalized in mitochondria in three subsequent enzymatic reactions. Siroheme synthesis also derives from uroporphyrinogen III synthesis. Siroheme is synthesized in four subsequent reactions by one multifunctional (CysG in E. coli) or two enzymes (Met1p and Met8p in S. cerevisiae). ALAS 5′-aminolevulinic acid synthase, ALAD 5′-aminolevulinic acid dehydratase, PBGD porphobilinogen deaminase, UROS uroporphyrinogen III synthase, UROD uroporphyrinogen III decarboxylase, CPO coproporphyrinogen III oxidase, PPO protoporphyrinogen oxidase, FC ferrochelatase
Paper: Heme biosynthesis and its regulation: towards understanding and improvement of heme biosynthesis in filamentous fungi. Angelique C. W. Franken, et al. Appl Microbiol Biotechnol. 2011 Aug;91(3):447-460. PMC3136693, F1
Pathway figure: Chemical heme biosynthesis pathway
